Regulon: H16_B1411 regulon
Species: Ralstonia eutropha H16
Database: RegPrecise 3
Regulator family: GntR/MocR
Regulator locus tag: H16_B1411
Regulog: H16_B1411 - Ralstonia
Regulator type: Transcription factor
Size: 6 genes in 2 operons
Method: comparative genomics reconstruction; positions are relative to the first gene's start codon

Regulated operons:
- PF00583-PF05368-PF02627-PF07883. Site: CGATGGCCTAGT-(12)-ACATGTGCCTGT-(2)-ACTGTGTCATCG at -93 (score 9.5). Genes: PF00583 (H16_B1407): GCN5-related N-acetyltransferase; PF05368 (H16_B1406): NmrA-like domain; PF02627 (H16_B1405): Carboxymuconolactone decarboxylase; PF07883 (H16_B1404): Cupin 2, conserved barrel.
- h16_B1410-h16_B1409. Site: CGATGGCCCAGT-(12)-ACATGTGCCTGT-(2)-ACTGAGTCATCG at -163 (score 9.2). Genes: h16_B1410 (H16_B1410): Non-heme chloroperoxidase; h16_B1409 (H16_B1409): amidase related to nicotinamidase.
